Influence diagram of the molecular interactions implemented in the model
A Computational Framework for Prediction and Analysis of Cancer Signaling Dynamics from RNA Sequencing Data—Application to the ErbB Receptor Signaling Pathway. Hiroaki Imoto, et al. Cancers (Basel). 2020 Oct;12(10):2878. PMC7650612, F2

Automatic matches of the figure's words to Homo sapiens gene names (unchecked): EGF, HRG, ERBB2, ERBB3, ERBB4, GAB1, GRB2, ELK1
